MNXR195891: reaction in the MetaNetX namespace

Reaction: 16-methoxytabersonine (MNXM1368846) + H2O (WATER) = (3R)-3-hydroxy-16-methoxy-2,3-dihydrotabersonine (MNXM1988)
Mass and charge balanced.

The same reaction in each source database:
- KEGG R05856: 16-Methoxytabersonine + H2O <=> 16-Methoxy-2,3-dihydro-3-hydroxytabersonine
